An enzyme

## Reaction
- (2R)-2-O-phospho-3-sulfolactate = phosphoenolpyruvate + sulfite

## Reactions in KEGG
- (2R)-O-Phospho-3-sulfolactate <=> Sulfite + Phosphoenolpyruvate (R07476)

## Substrates
- (2R)-2-O-phospho-3-sulfolactate

## Products
- phosphoenolpyruvate; sulfite

## Pathways
- Methane metabolism (map00680)
- Metabolic pathways (map01100)
- Microbial metabolism in diverse environments (map01120)

Name of this enzyme: phosphosulfolactate synthase
EC 4.4.1.19
Class: Lyases > Carbon-sulfur lyases > Carbon-sulfur lyases (only sub-subclass identified to date)
Systematic name: (2R)-2-O-phospho-3-sulfolactate hydrogen-sulfite-lyase (phosphoenolpyruvate-forming)
Also called: (2R)-phospho-3-sulfolactate synthase; (2R)-O-phospho-3-sulfolactate sulfo-lyase

## Comment
- Requires Mg2+. The enzyme from the archaeon Methanococcus jannaschii catalyses the Michael addition of sulfite to phosphoenolpyruvate. It specifically requires phosphoenolpyruvate and its broad alkaline pH optimum suggests that it uses sulfite rather than hydrogensulfite.

## Orthologs
- phosphosulfolactate synthase (comA, K08097)

## History
- EC 4.4.1.19 created 2003

## References
- Graham DE et al. Identification of coenzyme M biosynthetic phosphosulfolactate synthase: a new family of sulfonate-biosynthesizing enzymes. J Biol Chem 277:13421-9 (2002) PMID:11830598
